iECED1_1282: Cofactor and Prosthetic Group Biosynthesis (part 2 of 2)
Organism: Escherichia coli ED1a
228 reactions and 180 genes.

reaction | equation | compartment | EC | gene rule | PMID
DSCLCOCH: Sirohydrochlorin cobaltochelatase | Co2+ + Dihydrosirohydrochlorin => Cobalt-precorrin-2 + 2 H+ | cytosol | 4.99.1.3 | cysG [ECED1_4032] | -
UPPDC1: Uroporphyrinogen decarboxylase (uroporphyrinogen III) | 4 H+ + Uroporphyrinogen III => 4 CO2 + Coproporphyrinogen III | cytosol | 4.1.1.37 | hemE [ECED1_4704] | -
CPPPGO: Coproporphyrinogen oxidase (O2 required) | Coproporphyrinogen III + 2 H+ + O2 => 2 CO2 + 2 H2O + Protoporphyrinogen IX | cytosol | 1.3.3.3 | hemF [ECED1_2878] | -
PPPGO: Protoporphyrinogen oxidase (aerobic) | 1.5 O2 + Protoporphyrinogen IX => 3 H2O + Protoporphyrin | cytosol | 1.3.3.4 | hemG [ECED1_4552] | -
PPPGO3: Protoporphyrinogen oxidase (anaerobic) | 3 Fumarate + Protoporphyrinogen IX => Protoporphyrin + 3 Succinate | cytosol | 1.3.3.4 | hemG [ECED1_4552] | -
CPPPGO2: Oxygen Independent coproporphyrinogen-III oxidase | 2 S-Adenosyl-L-methionine + Coproporphyrinogen III => 2 CO2 + 2 5'-Deoxyadenosine + 2 L-Methionine + Protoporphyrinogen IX | cytosol | 1.3.98.3, 1.3.99.22 | hemN [ECED1_4567] | -
OHPBAT: O-Phospho-4-hydroxy-L-threonine:2-oxoglutarate aminotransferase | L-Glutamate + 2-Oxo-3-hydroxy-4-phosphobutanoate <=> 2-Oxoglutarate + O-Phospho-4-hydroxy-L-threonine | cytosol | 2.6.1.52 | serC [ECED1_0934] | -
SEPHCHCS: 2-succinyl-5-enolpyruvyl-6-hydroxy-3-cyclohexene-1-carboxylate synthase | 2-Oxoglutarate + H+ + Isochorismate => 2-succinyl-5-enolpyruvyl-6-hydroxy-3-cyclohexene-1-carboxylate + CO2 | cytosol | 2.2.1.9 | menD [ECED1_2732] | -
SHCHCS3: 2-succinyl-6-hydroxy-2,4-cyclohexadiene 1-carboxylate synthase | 2-succinyl-5-enolpyruvyl-6-hydroxy-3-cyclohexene-1-carboxylate => 2-Succinyl-6-hydroxy-2,4-cyclohexadiene-1-carboxylate + Pyruvate | cytosol | 4.2.99.20 | yfbB [ECED1_2731] | -
SUCBZS: O-succinylbenzoate-CoA synthase | 2-Succinyl-6-hydroxy-2,4-cyclohexadiene-1-carboxylate => H2O + O-Succinylbenzoate | cytosol | 4.2.1.113 | menC [ECED1_2729] | -
SUCBZL: O-succinylbenzoate-CoA ligase | ATP + CoA + O-Succinylbenzoate => AMP + Diphosphate + O-Succinylbenzoyl-CoA | cytosol | 6.2.1.26 | menE [ECED1_2728] | -
DHNCOAS: 1,4-dihydroxy-2-napthoyl-CoA synthase | H+ + O-Succinylbenzoyl-CoA => 1,4-dihydroxy-2-napthoyl-CoA + H2O | cytosol | - | menB [ECED1_2730] | -
DHNCOAT: 1,4-dihydroxy-2-napthoyl-CoA thioesterase | 1,4-dihydroxy-2-napthoyl-CoA + H2O => CoA + 1,4-Dihydroxy-2-naphthoate + H+ | cytosol | - | ybgC [ECED1_0703] | -
NPHS: Naphthoate synthase | O-Succinylbenzoyl-CoA => CoA + 1,4-Dihydroxy-2-naphthoate | cytosol | 4.1.3.36 | menB [ECED1_2730] | -
4HTHRS: 4-Hydroxy-L-threonine synthase | H2O + O-Phospho-4-hydroxy-L-threonine => 4-Hydroxy-L-threonine + Phosphate | cytosol | 4.2.3.1 | thrC [ECED1_0003] | -
4HTHRK: 4-Hydroxy-L-threonine kinase | 4-Hydroxy-L-threonine + ATP => ADP + H+ + O-Phospho-4-hydroxy-L-threonine | cytosol | 2.7.1 | thrB [ECED1_0002] | -
AMPMS2: 4-amino-2-methyl-5-phosphomethylpyrimidine synthetase | 5-amino-1-(5-phospho-D-ribosyl)imidazole + H2O + NAD+ => 4-Amino-2-methyl-5-phosphomethylpyrimidine + 2 Formate + 3 H+ + NADH | cytosol | - | thiC [ECED1_4701] | -
PMPK: Phosphomethylpyrimidine kinase | 4-Amino-2-methyl-5-phosphomethylpyrimidine + ATP => 2-Methyl-4-amino-5-hydroxymethylpyrimidine diphosphate + ADP | cytosol | 2.7.4.7 | thiD [ECED1_2459] | -
2MAHMP: 2-Methyl-4-amino-5-hydroxymethylpyrimidine diphosphatase | 2-Methyl-4-amino-5-hydroxymethylpyrimidine diphosphate + H2O => 4-Amino-2-methyl-5-phosphomethylpyrimidine + H+ + Phosphate | cytosol | - | cof [ECED1_0470] or ymfB [ECED1_1278] | -
ASP1DC: Aspartate 1-decarboxylase | L-Aspartate + H+ => Beta-Alanine + CO2 | cytosol | 4.1.1.15, 4.1.1.11 | panD [ECED1_0136] | -
PANTS: Pantothenate synthase | Beta-Alanine + ATP + (R)-Pantoate => AMP + H+ + (R)-Pantothenate + Diphosphate | cytosol | 6.3.2.1 | panC [ECED1_0138] | -
PNTK: Pantothenate kinase | ATP + (R)-Pantothenate => D-4'-Phosphopantothenate + ADP + H+ | cytosol | 2.7.1.33 | coaA [ECED1_4685] | -
PPNCL2: Phosphopantothenate-cysteine ligase | D-4'-Phosphopantothenate + CTP + L-Cysteine => N-((R)-4-Phosphopantothenoyl)-L-cysteine + CMP + H+ + Diphosphate | cytosol | 6.3.2.5 | dfp [ECED1_4323] | -
PPCDC: Phosphopantothenoylcysteine decarboxylase | N-((R)-4-Phosphopantothenoyl)-L-cysteine + H+ => CO2 + Pantetheine 4'-phosphate | cytosol | 4.1.1.36 | dfp [ECED1_4323] | -
PTPATi: Pantetheine-phosphate adenylyltransferase | ATP + H+ + Pantetheine 4'-phosphate => Dephospho-CoA + Diphosphate | cytosol | 2.7.7.3 | coaD [ECED1_4317] | -
DPCOAK: Dephospho-CoA kinase | ATP + Dephospho-CoA => ADP + CoA + H+ | cytosol | 2.7.1.24 | coaE [ECED1_0102] | -
TPRDCOAS: Triphosphoribosyl-dephospho-CoA synthase | ATP + Dephospho-CoA => 2'-(5''-triphosphoribosyl)-3'-dephospho-CoA + Adenine | cytosol | 2.4.2.52 | citG [ECED1_0610] | -
ASPO3: L-aspartate oxidase | L-Aspartate + Ubiquinone-8 => H+ + Iminoaspartate + Ubiquinol-8 | cytosol | - | nadB [ECED1_3005] | -
QULNS: Quinolinate synthase | Dihydroxyacetone phosphate + Iminoaspartate => 2 H2O + Phosphate + Quinolinate | cytosol | 2.5.1.72 | nadA [ECED1_0711] | -
NNDPR: Nicotinate-nucleotide diphosphorylase (carboxylating) | 2 H+ + 5-Phospho-alpha-D-ribose 1-diphosphate + Quinolinate => CO2 + Nicotinate D-ribonucleotide + Diphosphate | cytosol | 2.4.2.19 | nadC [ECED1_0107] | -
NNDMBRT: Nicotinate-nucleotide dimethylbenzimidazole phosphoribosyltransferase | 5,6-Dimethylbenzimidazole + Nicotinate D-ribonucleotide => N1-(5-Phospho-alpha-D-ribosyl)-5,6-dimethylbenzimidazole + H+ + Nicotinate | cytosol | 2.4.2.21 | cobT [ECED1_2327] | -
RZ5PP: Alpha-ribazole 5-phosphate phosphatase | N1-(5-Phospho-alpha-D-ribosyl)-5,6-dimethylbenzimidazole + H2O => Phosphate + N1-(alpha-D-ribosyl)-5,6-dimethylbenzimidazole | cytosol | 3.1.3.73 | phpB [ECED1_0635] | -
ADOCBLS: Adenosylcobalamin 5'-phosphate synthase | Adenosine-GDP-cobinamide + N1-(alpha-D-ribosyl)-5,6-dimethylbenzimidazole => Adenosylcobalamin + GMP + H+ | cytosol | 2.7.8.26 | cobS [ECED1_2328] | -
CBLAT: Cob(I)alamin adenosyltransferase | ATP + Cob(I)alamin + H+ <=> Adenosylcobalamin + Inorganic triphosphate | cytosol | 2.5.1.17 | btuR [ECED1_1476] | -
CBIAT: Cobinamide adenyltransferase | ATP + Cobinamide + H+ <=> Adenosyl cobinamide + Inorganic triphosphate | cytosol | 2.5.1.17 | btuR [ECED1_1476] | -
ADOCBIK: Adenosyl cobinamide kinase | Adenosyl cobinamide + ATP => Adenosyl cobinamide phosphate + ADP + H+ | cytosol | 2.7.1.156 | cobU [ECED1_2329] | -
ACBIPGT: Adenosyl cobinamide phosphate guanyltransferase | Adenosyl cobinamide phosphate + GTP + H+ => Adenosine-GDP-cobinamide + Diphosphate | cytosol | 2.7.7.62 | cobU [ECED1_2329] | -
ADOCBLPS: Adenosylcobalamin phosphate synthase | N1-(5-Phospho-alpha-D-ribosyl)-5,6-dimethylbenzimidazole + Adenosine-GDP-cobinamide => Adenosylcobalamin-phosphate + GMP + H+ | cytosol | - | cobS [ECED1_2328] | -
ADOCBLPP: Adenosylcobalamin phosphate phosphatase | Adenosylcobalamin-phosphate [cytosol] + H2O [periplasm] => Adenosylcobalamin [cytosol] + Phosphate [periplasm] | several | - | phpB [ECED1_0635] | -
NAMNPP: Nicotinic acid mononucleotide pyrophosphorylase | ATP + H2O + Nicotinate + 5-Phospho-alpha-D-ribose 1-diphosphate => ADP + Nicotinate D-ribonucleotide + Phosphate + Diphosphate | cytosol | 6.3.4.21 | pncB [ECED1_0961] | -
ASPO4: L-aspartate oxidase | L-Aspartate + Menaquinone 8 => H+ + Iminoaspartate + Menaquinol 8 | cytosol | - | nadB [ECED1_3005] | -
ASPO5: L-aspartate oxidase | L-Aspartate + Fumarate => H+ + Iminoaspartate + Succinate | cytosol | 1.5.99 | nadB [ECED1_3005] | -
ASPO6: L-aspartate oxidase | L-Aspartate + O2 => Hydrogen peroxide + H+ + Iminoaspartate | cytosol | 1.4.3.16 | nadB [ECED1_3005] | -
CPMPS: Cyclic pyranopterin monophosphate synthase | GTP + H2O => Cyclic pyranopterin monophosphate + Diphosphate | cytosol | 4.1.99.18 | moaA [ECED1_0746] and moaC [ECED1_0748] | -
CHRPL: Chorismate pyruvate lyase | Chorismate => 4-Hydroxybenzoate + Pyruvate | cytosol | 4.1.3.40 | ubiC [ECED1_4754] | -
DXYLK: 1-Deoxy-D-xylulose kinase | ATP + 1-deoxy-D-xylulose => ADP + 1-deoxy-D-xylulose 5-phosphate + H+ | cytosol | 2.7.1 | xylB [ECED1_4249] | -
E4PD: Erythrose 4-phosphate dehydrogenase | D-Erythrose 4-phosphate + H2O + NAD+ <=> 4-Phospho-D-erythronate + 2 H+ + NADH | cytosol | 1.2.1.72 | epd [ECED1_3382] or gapA [ECED1_1984] | -
PERD: Erythronate 4-phosphate (4per) dehydrogenase | 4-Phospho-D-erythronate + NAD+ <=> H+ + NADH + 2-Oxo-3-hydroxy-4-phosphobutanoate | cytosol | 1.1.1.290 | pdxB [ECED1_2784] | -
DB4PS: 3,4-Dihydroxy-2-butanone-4-phosphate synthase | D-Ribulose 5-phosphate => 3,4-dihydroxy-2-butanone 4-phosphate + Formate + H+ | cytosol | 4.1.99.12 | ribB [ECED1_3715] | -
RBFSa: Riboflavin synthase | 4-(1-D-Ribitylamino)-5-aminouracil + 3,4-dihydroxy-2-butanone 4-phosphate => 6,7-Dimethyl-8-(1-D-ribityl)lumazine + 2 H2O + Phosphate | cytosol | 2.5.1.9, 2.5.1.78 | ribC [ECED1_1861] | -
RBFSb: Riboflavin synthase | 2 6,7-Dimethyl-8-(1-D-ribityl)lumazine => 4-(1-D-Ribitylamino)-5-aminouracil + Riboflavin | cytosol | 2.5.1.9 | ribE [ECED1_0438] | -
FLVR: Flavin reductase | H+ + NADPH + Riboflavin => NADP+ + Reduced riboflavin | cytosol | 1.5.1.41, 1.5.1.30 | fre [ECED1_4546] or (cysI [ECED1_3212] and cysJ [ECED1_3213]) | -
FLVRx: Flavin reductase (NAD) | H+ + NADH + Riboflavin => NAD+ + Reduced riboflavin | cytosol | 1.5.1.41, 1.5.1.36 | fre [ECED1_4546] | -
RBFK: Riboflavin kinase | ATP + Riboflavin => ADP + FMN + H+ | cytosol | 2.7.1.26 | ribF [ECED1_0022] | -
FMNAT: FMN adenylyltransferase | ATP + FMN + H+ => FAD + Diphosphate | cytosol | 2.7.7.2 | ribF [ECED1_0022] | -
FMNRx: FMN reductase | FMN + H+ + NADH => Reduced FMN + NAD+ | cytosol | 1.5.1.41, 1.5.1.42, 1.5.1.36, 1.5.1.39, 1.5.1.- | ssuE [ECED1_0967] or fre [ECED1_4546] | -
FMNRx2: FMN reductase | FMN + H+ + NADPH => Reduced FMN + NADP+ | cytosol | 1.5.1.38, 1.5.1.39, 1.5.1.- | fre [ECED1_4546] or ssuE [ECED1_0967] or (cysI [ECED1_3212] and cysJ [ECED1_3213]) | -
FADRx: FAD reductase | FAD + H+ + NADH => FADH2 + NAD+ | cytosol | 1.5.1.37, 1.5.1.36, 1.5.1.45 | fre [ECED1_4546] | -
FADRx2: FAD reductase | FAD + H+ + NADPH => FADH2 + NADP+ | cytosol | 1.5.1.45, 1.5.1.30 | cysI [ECED1_3212] and cysJ [ECED1_3213] | -
GDPDPK: GDP diphosphokinase | ATP + GDP => AMP + H+ + Guanosine 3',5'-bis(diphosphate) | cytosol | 2.7.6.5 | relA [ECED1_3237] or spoT [ECED1_4334] | -
PPGPPDP: Guanosine-3',5'-bis(diphosphate) 3'-diphosphatase | H2O + Guanosine 3',5'-bis(diphosphate) => GDP + Diphosphate | cytosol | 3.1.7.2 | spoT [ECED1_4334] | -
DHBSH: 2,3-dihydroxybenzoylserine hydrolase | 2,3-dihydroxybenzoylserine + H2O => 2,3-Dihydroxybenzoate + L-Serine | cytosol | - | - | -
DHBD: 2,3-dihydro-2,3-dihydroxybenzoate dehydrogenase | 2,3-Dihydro-2,3-dihydroxybenzoate + NAD+ <=> 2,3-Dihydroxybenzoate + H+ + NADH | cytosol | 1.3.1.28 | entA [ECED1_0593] | -
DHBS: 2,3-dihydroxybenzoate adenylate synthase | 2,3-Dihydroxybenzoate + ATP + H+ => (2,3-Dihydroxybenzoyl)adenylate + Diphosphate | cytosol | 2.7.7.58 | entE [ECED1_0591] | -
ENTCS: Enterochelin synthase | 3 (2,3-Dihydroxybenzoyl)adenylate + 3 L-seryl-AMP => 6 AMP + Enterochelin + 9 H+ | cytosol | - | entD [ECED1_0576] | -
SERASr: (L-seryl)adenylate synthase | ATP + H+ + L-Serine <=> Diphosphate + L-seryl-AMP | cytosol | - | entF [ECED1_0582] | -
HETZK: Hydroxyethylthiazole kinase | 4-Methyl-5-(2-hydroxyethyl)-thiazole + ATP => 4-Methyl-5-(2-phosphoethyl)-thiazole + ADP + H+ | cytosol | 2.7.1.50 | thiM [ECED1_2460] | -
GTHRDHpp: Glutathione hydralase (periplasmic) | Reduced glutathione + H2O => Cys Gly + L-Glutamate | periplasm | 3.4.19.13 | ggt [ECED1_4120] | -
GTPCI: GTP cyclohydrolase I | GTP + H2O => 2-Amino-4-hydroxy-6-(erythro-1,2,3-trihydroxypropyl)dihydropteridine triphosphate + Formate + H+ | cytosol | 3.5.4.16 | folE [ECED1_2601] | -
CPH4S: 6-carboxy-5,6,7,8-tetrahydropterin synthase | 2-Amino-4-hydroxy-6-(erythro-1,2,3-trihydroxypropyl)dihydropteridine triphosphate + H2O => Acetaldehyde + 6-carboxy-5,6,7,8-tetrahydropterin + H+ + Inorganic triphosphate | cytosol | 4.1.2.50 | ygcM [ECED1_3214] | -
CDGS: 7-deaza-7-carboxyguanine synthase | 6-carboxy-5,6,7,8-tetrahydropterin + H+ => 7-deaza-7-carboxyguanine + Ammonium | cytosol | 4.3.99.3 | - | -
CCGS: 7-cyano-7-carbaguanine synthase | ATP + 7-deaza-7-carboxyguanine + Ammonium => ADP + H2O + H+ + Phosphate + 7-cyano-7-carbaguanine | cytosol | 6.3.4.20 | queC [ECED1_0468] | -
CDGR: 7-cyano-7-deazaguanine reductase | 3 H+ + 2 NADPH + 7-cyano-7-carbaguanine => 2 NADP+ + 7-aminomethyl-7-deazaguanine | cytosol | 1.7.1.13 | queF [ECED1_3247] | -
DNTPPA: Dihydroneopterin triphosphate pyrophosphatase | 2-Amino-4-hydroxy-6-(erythro-1,2,3-trihydroxypropyl)dihydropteridine triphosphate + H2O => Dihydroneopterin monophosphate + H+ + Diphosphate | cytosol | 3.6.1.67 | mutT [ECED1_0100] or nudB [ECED1_2070] | -
DNMPPA: Dihydroneopterin monophosphate dephosphorylase | Dihydroneopterin monophosphate + H2O => Dihydroneopterin + Phosphate | cytosol | 3.6.1.- | - | -
DHNPA2r: Dihydroneopterin aldolase reversible | Dihydroneopterin <=> 6-hydroxymethyl dihydropterin + Glycolaldehyde | cytosol | 4.1.2.25 | folB [ECED1_3727] | -
HPPK2: 6-hydroxymethyl-dihydropterin pyrophosphokinase | 6-hydroxymethyl dihydropterin + ATP => 6-hydroxymethyl-dihydropterin pyrophosphate + AMP + H+ | cytosol | 2.7.6.3 | folK [ECED1_0147] | -
DHNPTE: Dihydroneopterin epimerase | Dihydroneopterin <=> Dihydromonapterin | cytosol | - | folB [ECED1_3727] | -
DHMPTR: Dihydromonapterin reductase | Dihydromonapterin + H+ + NADPH => NADP+ + Tetrahydromonapterin | cytosol | - | folM [ECED1_1805] | -
DHPTPE: Dihydroneopterin triphosphate 2'-epimerase | 2-Amino-4-hydroxy-6-(erythro-1,2,3-trihydroxypropyl)dihydropteridine triphosphate <=> Dihydromonapterin-triphosphate | cytosol | 5.1.99. | folX [ECED1_2767] | -
GTPCII2: GTP cyclohydrolase II (25drapp) | GTP + 3 H2O => 2,5-Diamino-6-(ribosylamino)-4-(3H)-pyrimidinone 5'-phosphate + Formate + 2 H+ + Diphosphate | cytosol | 3.5.4.25 | ribA [ECED1_1487] | -
DHPPDA2: Diaminohydroxyphosphoribosylaminopryrimidine deaminase (25drapp) | 2,5-Diamino-6-(ribosylamino)-4-(3H)-pyrimidinone 5'-phosphate + H2O + H+ => 5-Amino-6-(5'-phosphoribosylamino)uracil + Ammonium | cytosol | 3.5.4.26 | ribD [ECED1_0437] | -
APRAUR: 5-amino-6-(5-phosphoribosylamino)uracil reductase | 5-Amino-6-(5'-phosphoribosylamino)uracil + H+ + NADPH => 5-Amino-6-(5'-phosphoribitylamino)uracil + NADP+ | cytosol | 1.1.1.193 | ribD [ECED1_0437] | -
PMDPHT: Pyrimidine phosphatase | 5-Amino-6-(5'-phosphoribitylamino)uracil + H2O => 4-(1-D-Ribitylamino)-5-aminouracil + Phosphate | cytosol | 3.1.3.104, 3.1.3.- | - | -
GTPDPK: GTP diphosphokinase | ATP + GTP => AMP + Guanosine 3'-diphosphate 5'-triphosphate + H+ | cytosol | 2.7.6.5 | relA [ECED1_3237] | -
GDPTPDP: Guanosine 3'-diphosphate 5'-triphosphate 3'-diphosphatase | Guanosine 3'-diphosphate 5'-triphosphate + H2O => GTP + Diphosphate | cytosol | 3.1.7.2 | spoT [ECED1_4334] | -
GTPDPDP: Guanosine-5'-triphosphate,3'-diphosphate diphosphatase | Guanosine 3'-diphosphate 5'-triphosphate + H2O => H+ + Phosphate + Guanosine 3',5'-bis(diphosphate) | cytosol | 3.6.1.40, 3.6.1.11 | gpp [ECED1_4463] | -
HMPK1: Hydroxymethylpyrimidine kinase (ATP) | 4-Amino-5-hydroxymethyl-2-methylpyrimidine + ATP => 4-Amino-2-methyl-5-phosphomethylpyrimidine + ADP + H+ | cytosol | 2.7.1.49 | thiD [ECED1_2459] or pdxK [ECED1_2862] | -
ICHORS_copy1: Isochorismate synthase | Chorismate <=> Isochorismate | cytosol | 5.4.4.2 | menF [ECED1_2733] | -
ICHORT: Isochorismatase | H2O + Isochorismate => 2,3-Dihydro-2,3-dihydroxybenzoate + Pyruvate | cytosol | 3.3.2.1 | entB [ECED1_0592] | -
ICHORS_copy2: Isochorismate synthase | Chorismate => Isochorismate | cytosol | 5.4.4.2 | entC [ECED1_0590] | -
LIPATPT: Lipoate-ATP adenylate transferase | ATP + Lipoate => Lipoyl-AMP + Diphosphate | cytosol | 6.3.1.20, 2.7.7.63 | lplA [ECED1_5257] | -
LIPAMPL: Lipoyl-adenylate protein ligase | Lipoyl-AMP => AMP + Lipoate (protein bound) | cytosol | - | lplA [ECED1_5257] | -
LIPOCT: Lipoyl(octanoyl) transferase | H+ + Octanoyl-ACP (n-C8:0ACP) => Acyl carrier protein + Octanoate (protein bound) | cytosol | - | lipB [ECED1_0626] | -
MOHMT: 3-methyl-2-oxobutanoate hydroxymethyltransferase | 3-Methyl-2-oxobutanoate + H2O + 5,10-Methylenetetrahydrofolate => 2-Dehydropantoate + 5,6,7,8-Tetrahydrofolate | cytosol | 2.1.2.11 | panB [ECED1_0139] | -
DPR: 2-dehydropantoate 2-reductase | 2-Dehydropantoate + H+ + NADPH => NADP+ + (R)-Pantoate | cytosol | 1.1.1.169 | panE [ECED1_0448] or ilvC [ECED1_4460] | -
NADDP: NAD diphosphatase | H2O + NAD+ => AMP + 2 H+ + NMN | cytosol | 3.6.1.22, 3.6.1.9 | nudC [ECED1_4703] or ligA [ECED1_2855] | -
NMNAT: Nicotinamide-nucleotide adenylyltransferase | ATP + H+ + NMN => NAD+ + Diphosphate | cytosol | 2.7.7.18, 2.7.7.1 | nadR [ECED1_5261] or nadD [ECED1_0636] | -
NMNDA: Nicotinamide-nucleotide amidase | H2O + NMN => Ammonium + Nicotinate D-ribonucleotide | cytosol | 3.5.1.42 | - | -
NMNN: NMN nucleosidase | H2O + NMN => H+ + Nicotinamide + Alpha-D-Ribose 5-phosphate | cytosol | 3.2.2.14 | - | -
NNAM: Nicotinamidase | H2O + Nicotinamide => Nicotinate + Ammonium | cytosol | 3.5.1.19 | pncA [ECED1_1970] | -
NADK: NAD kinase | ATP + NAD+ => ADP + H+ + NADP+ | cytosol | 2.7.1.23 | yfjB [ECED1_3053] | -
NADN: NAD nucleosidase | H2O + NAD+ => ADPribose + H+ + Nicotinamide | cytosol | 3.5.1.-, 3.2.2.5, 3.2.2.6 | - | -
NADPPPS: NADP phosphatase | H2O + NADP+ => NAD+ + Phosphate | cytosol | 3.1.3.2, 3.1.3.-, 3.1.3.1 | - | -
NADS1: NAD synthase (nh3) | ATP + Deamino-NAD+ + Ammonium => AMP + H+ + NAD+ + Diphosphate | cytosol | 6.3.5.1, 6.3.1.5 | nadE [ECED1_1942] | -
OCTNLL: Octanoate non-lipoylated apo domain ligase | ATP + H+ + Octanoate (n-C8:0) => AMP + Octanoate (protein bound) + Diphosphate | cytosol | - | lplA [ECED1_5257] | -
MALCOAMT: Malonyl-CoA methyltransferase | S-Adenosyl-L-methionine + Malonyl CoA => S-Adenosyl-L-homocysteine + Malonyl-CoA methyl ester | cytosol | - | bioC [ECED1_0741] | -
OGMEACPS: 3-Oxo-glutaryl-[ACP] methyl ester synthase | H+ + Malonyl-[acyl-carrier protein] + Malonyl-CoA methyl ester => CO2 + CoA + 3-Oxo-glutaryl-[acyl-carrier protein] methyl ester | cytosol | - | fabH [ECED1_1234] | -
OGMEACPR: 3-Oxo-glutaryl-[ACP] methyl ester reductase | H+ + NADPH + 3-Oxo-glutaryl-[acyl-carrier protein] methyl ester => 3-Hydroxyglutaryl-[acyl-carrier protein] methyl ester + NADP+ | cytosol | - | fabG [ECED1_1236] | -
OGMEACPD: 3-Oxo-glutaryl-[ACP] methyl ester dehydratase | 3-Hydroxyglutaryl-[acyl-carrier protein] methyl ester => Enoylglutaryl-[acyl-carrier protein] methyl ester + H2O | cytosol | 4.2.1.59 | fabZ [ECED1_0186] | -
EGMEACPR: Enoylglutaryl-[ACP] methyl ester reductase | Enoylglutaryl-[acyl-carrier protein] methyl ester + H+ + NADPH => Glutaryl-[acyl-carrier protein] methyl ester + NADP+ | cytosol | 1.3.1.10 | fabI [ECED1_1499] | -
OPMEACPS: 3-Oxo-pimeloyl-[ACP] methyl ester synthase | Glutaryl-[acyl-carrier protein] methyl ester + H+ + Malonyl-[acyl-carrier protein] => Acyl carrier protein + CO2 + 3-Oxo-pimeloyl-[acyl-carrier protein] methyl ester | cytosol | - | fabB [ECED1_2787] | -
OPMEACPR: 3-Oxo-pimeloyl-[ACP] methyl ester reductase | H+ + NADPH + 3-Oxo-pimeloyl-[acyl-carrier protein] methyl ester => 3-Hydroxypimeloyl-[acyl-carrier protein] methyl ester + NADP+ | cytosol | - | fabG [ECED1_1236] | -
OPMEACPD: 3-Oxo-pimeloyl-[ACP] methyl ester dehydratase | 3-Hydroxypimeloyl-[acyl-carrier protein] methyl ester => Enoylpimeloyl-[acyl-carrier protein] methyl ester + H2O | cytosol | 4.2.1.59 | fabZ [ECED1_0186] | -
EPMEACPR: Enoylpimeloyl-[ACP] methyl ester reductase | Enoylpimeloyl-[acyl-carrier protein] methyl ester + H+ + NADPH => NADP+ + Pimeloyl-[acyl-carrier protein] methyl ester | cytosol | 1.3.1.10 | fabI [ECED1_1499] | -
PMEACPE: Pimeloyl-[ACP] methyl ester esterase | H2O + Pimeloyl-[acyl-carrier protein] methyl ester => Methanol + Pimeloyl-[acyl-carrier protein] | cytosol | 3.1.1.85 | bioH [ECED1_4072] | -
TMK: Thiamine kinase | ATP + Thiamin => ADP + H+ + Thiamin monophosphate | cytosol | 2.7.1.89 | ycfN [ECED1_1249] | -
TYRL: Tyrosine lyase | S-Adenosyl-L-methionine + NADPH + L-Tyrosine => P-Cresol + 5'-Deoxyadenosine + Dehydroglycine + H+ + L-Methionine + NADP+ | cytosol | 4.1.99.19 | thiG [ECED1_4697] | -
RNMK: Ribosylnicotinamide kinase | ATP + N Ribosylnicotinamide => ADP + H+ + NMN | cytosol | 2.7.1.22 | nadR [ECED1_5261] | -
BSORy: Biotin sulfoxide reductase | D-biotin d-sulfoxide + H+ + NADPH => Biotin + H2O + NADP+ | cytosol | 1.-.-.- | bisC [ECED1_4236] | -
BSORx: Biotin sulfoxide reductase | D-biotin d-sulfoxide + H+ + NADH => Biotin + H2O + NAD+ | cytosol | - | bisC [ECED1_4236] | -
NMNR: Nmn hydrolysis | H2O + NMN => Phosphate + N Ribosylnicotinamide | extracellular space | 3.1.3.5, 3.1.3.- | ygcM [ECED1_3214] | -